calcein AM
Daphnia magna, Comparative Toxicogenomics Database, MeSH C085925

Effects on cell and tissue processes:
- [bisphenol A results in decreased cellular response to xenobiotic stimulus] which results in decreased export of calcein AM, in Body Regions (PMID 27376922)
- [perfluorooctane sulfonic acid results in decreased cellular response to xenobiotic stimulus] which results in decreased export of calcein AM, in Body Regions (PMID 27376922)
- [Silver Nitrate results in decreased cellular response to xenobiotic stimulus] which results in decreased export of calcein AM, in Body Regions (PMID 27376922)
- [Silver results in decreased cellular response to xenobiotic stimulus] which results in decreased export of calcein AM, in Body Regions (PMID 27376922)
- [Verapamil results in decreased cellular response to xenobiotic stimulus] which results in decreased export of calcein AM, in Body Regions (PMID 27376922)
- [verlukast results in decreased cellular response to xenobiotic stimulus] which results in decreased export of calcein AM, in Body Regions (PMID 27376922)
